Gene network, created using IPA® software, reflecting EGCG treatment.Notes: The overexpressed genes are labeled in red, while those downregulated are marked in green.Abbreviations: EGCG, epigallocatechin-3-gallate; IPA, Ingenuity®Pathway Analysis
Epigallocatechin-3-gallate suppresses cell proliferation and promotes apoptosis and autophagy in oral cancer SSC-4 cells. Alexandra Iulia Irimie, et al. Onco Targets Ther. 2015;8:461-470. PMC4346003, F5

Possible Homo sapiens genes, matched automatically to the figure's text: TP53, ZEB1, MYC, FAS, WNT11, AIP
Possible Mus musculus genes, matched automatically to the figure's text: Zeb1, Myc, Casp8, Fas, Wnt11, alp, Aip
